# ITGA4+ITGB7
Organism: Homo sapiens

Ligands in cell-cell communication lists:
1. FN1 (Fibronectin): listed by Baccin 2019 (via LIANA), CellChatDB (via LIANA), CellChatDB v2, CellPhoneDB (via LIANA), Cellinker (via LIANA), LIANA consensus, OmniPath ligrecextra; FN1 signalling; ecm-receptor; KEGG: hsa04512; PMID 11839764, 33731188, 9842903, 9117345, 11010812, 1372909
2. MADCAM1 (Mucosal addressin cell adhesion molecule 1): listed by CellChatDB (via LIANA), CellChatDB v2, CellPhoneDB (via LIANA), Cellinker (via LIANA), ICELLNET (via LIANA), LIANA consensus; MADCAM signalling; cell-cell contact; KEGG: hsa04514; PMID 7517418
3. L1CAM (Neural cell adhesion molecule L1): listed by CellChatDB (via LIANA), CellChatDB v2, Cellinker (via LIANA), LIANA consensus; L1CAM signalling; cell-cell contact; PMID 8557754
4. VCAM1 (Vascular cell adhesion protein 1): listed by Baccin 2019 (via LIANA), ICELLNET (via LIANA), LIANA consensus
5. SPP1 (Osteopontin): listed by Baccin 2019 (via LIANA)